PIK3C2A (Homo sapiens): relations recorded in PhosphoSitePlus

PIK3C2A changes the state of PRKCI [PMID 16125198, 18452278, 18489133, 19276368, 21406692, 21419810 and 15 more].
PIK3C2A controls phosphorylation of PRKCI [PMID 16125198, 18452278, 18489133, 19276368, 21406692, 21419810 and 15 more]; SGK1 [PMID 9764820, 10191262, 11096081, 11956329, 15917303, 18024423 and 6 more].
PIK3C2A has its phosphorylation controlled by CDK1 [PMID 12719431, 18669648, 18691976, 19369195, 19664994, 19664995 and 24 more].